CCRL1: innate immunity interactions
Curated in InnateDB. Organism: Homo sapiens.

CCL13 interacts with CCRL1 (physical association). biochemical, PMID 10734104; competition binding, precursor B cell, PMID 10734104
CCL19 interacts with CCRL1 (physical association). biochemical, PMID 10706668; competition binding, PMID 10706668
CCL2 interacts with CCRL1 (physical association). biochemical, PMID 10734104; competition binding, precursor B cell, PMID 10734104
CCL25 interacts with CCRL1 (physical association). biochemical, PMID 10706668; competition binding, PMID 10706668
CCL8 interacts with CCRL1 (physical association). biochemical, PMID 10734104; competition binding, precursor B cell, PMID 10734104
CCRL1 interacts with CCL21 (physical association). biochemical, PMID 10706668; competition binding, PMID 10706668
CCRL1 interacts with CCL7 (physical association). biochemical, PMID 10734104; competition binding, precursor B cell, PMID 10734104
CCRL1 interacts with Ccl25 (physical association). competition binding, PMID 10706668; biochemical, PMID 10706668
CCRL1 interacts with RELA (physical association; CCRL1 dna). chromatin immunoprecipitation assay, monocyte, histiocytic lymphoma cell, PMID 21763497
Ccl19 interacts with CCRL1 (physical association). competition binding, PMID 10706668; biochemical, PMID 10706668
NFKB1 interacts with CCRL1 (physical association; CCRL1 dna). chromatin immunoprecipitation assay, monocyte, histiocytic lymphoma cell, PMID 21763497